Relations of Homo sapiens RNF220 in Comparative Toxicogenomics Database, through Pathway Commons
This database curates links between chemicals and genes. Its gene-to-gene pairs are inferred by rule, often only because both genes are linked to the same chemical, so the cited papers may not show a direct effect.

RNF220 has its expression controlled by INS [PMID 28628672].
RNF220 has its state changed by OGA.
RNF220 is affected by 3-isobutyl-1-methyl-7H-xanthine [PMID 28628672]; Arsenic [PMID 25304211]; FR900359 [PMID 37730182]; Selenium [PMID 19244175]; acrylamide [PMID 32763439]; aflatoxin B1 [PMID 27153756, 30157460]; arsenite(3-) [PMID 23974009]; benzo[a]pyrene [PMID 27901495]; benzo[a]pyrene diol epoxide I [PMID 19150397]; benzo[e]pyrene [PMID 30157460]; bisphenol A [PMID 28628672, 31601247]; cadmium atom [PMID 35301059]; caffeine [PMID 35688186]; coumarin [PMID 35688186]; dexamethasone [PMID 28628672]; disodium selenite [PMID 18175754]; doxorubicin [PMID 29803840]; enzyme inhibitor [PMID 23301498]; fulvestrant [PMID 31601247]; indometacin [PMID 28628672]; lead(0) [PMID 19921347]; methapyrilene [PMID 30157460]; sodium arsenite [PMID 28589171]; temozolomide [PMID 31758290].